Left side:
- glycoursodeoxycholate (inside): CHEBI:132030; formula C26H42NO5, charge -1; SMILES C[C@H](CCC(=O)NCC(=O)[O-])[C@H]1CC[C@H]2[C@@H]3[C@@H](O)C[C@@H]4C[C@H](O)CC[C@]4(C)[C@H]3CC[C@]12C
- ATP [ATP(4−)]: CHEBI:30616; formula C10H12N5O13P3, charge -4; SMILES Nc1ncnc2c1ncn2[C@@H]1O[C@H](COP(=O)([O-])OP(=O)([O-])OP(=O)([O-])[O-])[C@@H](O)[C@H]1O
- H2O [water]: CHEBI:15377; formula H2O, charge 0; SMILES O
Right side:
- glycoursodeoxycholate (outside): CHEBI:132030; formula C26H42NO5, charge -1; SMILES C[C@H](CCC(=O)NCC(=O)[O-])[C@H]1CC[C@H]2[C@@H]3[C@@H](O)C[C@@H]4C[C@H](O)CC[C@]4(C)[C@H]3CC[C@]12C
- ADP [ADP(3−)]: CHEBI:456216; formula C10H12N5O10P2, charge -3; SMILES Nc1ncnc2c1ncn2[C@@H]1O[C@H](COP(=O)([O-])OP(=O)([O-])[O-])[C@@H](O)[C@H]1O
- phosphate [hydrogenphosphate]: CHEBI:43474; formula HO4P, charge -2; SMILES O=P([O-])([O-])O
- H(+) [hydron]: CHEBI:15378; formula H, charge 1; SMILES [H+]
Reaction SMILES (left to right): [H][C@@]12C[C@H](O)CC[C@]1(C)[C@@]1([H])CC[C@@]3(C)[C@@]([H])(CC[C@]3([H])[C@H](C)CCC(=O)NCC(=O)[O-])[C@]1([H])[C@@H](O)C2.NC1=NC=NC2=C1N=CN2[C@@H]1O[C@H](COP(=O)([O-])OP(=O)([O-])OP(=O)([O-])[O-])[C@@H](O)[C@H]1O.[H]O[H]>>[H][C@@]12C[C@H](O)CC[C@]1(C)[C@@]1([H])CC[C@@]3(C)[C@@]([H])(CC[C@]3([H])[C@H](C)CCC(=O)NCC(=O)[O-])[C@]1([H])[C@@H](O)C2.NC1=NC=NC2=C1N=CN2[C@@H]1O[C@H](COP(=O)([O-])OP(=O)([O-])[O-])[C@@H](O)[C@H]1O.O=P([O-])([O-])O.[H+]
Status: approved, transport across a membrane, chemically balanced.

Enzymes curated in Swiss-Prot (5 proteins, 5 organisms):
- Homo sapiens (Human): ABCB11, Bile salt export pump (O95342; physiological direction left-to-right; experimental; PMID:16332456)
- Rattus norvegicus (Rat): Abcb11, Bile salt export pump (O70127; physiological direction left-to-right; experimental; PMID:16332456)
- Canis lupus familiaris (Dog) (Canis familiaris): Abcb11e, Bile salt export pump (B8K1W2; physiological direction left-to-right; by similarity)
- Mus musculus (Mouse): Abcb11, Bile salt export pump (Q9QY30; physiological direction left-to-right; by similarity)
- Oryctolagus cuniculus (Rabbit): ABCB11, Bile salt export pump (Q9N0V3; physiological direction left-to-right; by similarity)

Literature: PMID:16332456

These participants make up RHEA:50068: glycoursodeoxycholate(in) + ATP + H2O = glycoursodeoxycholate(out) + ADP + phosphate + H(+)
